Curated chemical-gene interactions, Comparative Toxicogenomics Database
Organism: Homo sapiens

The compound results in decreased activity of protein:
- CFTR (PMID 15857825)

Compound: 2-amino-4-phenylbutyric acid (MeSH C014328)
